# Zur regulon

Organism: Magnetospirillum magneticum AMB-1
Source: RegPrecise 3
Regulator type: Transcription factor
Regulation mode: repressor
Size: 4 genes in 2 operons
Method: comparative genomics reconstruction; positions are relative to the first gene's start codon

Regulated operons:
- zur-znuC3-znuB3. Site: GGAATGTTATAATATAACAAATC at -36 (score 6.4). Genes: zur (amb2309): Zinc uptake regulation protein Zur; znuC3 (amb2310): ABC-type Mn/Zn transport systems, ATPase component; znuB3 (amb2311): Zinc ABC transporter, inner membrane permease protein ZnuB.
- znuA3. Site: GATTTGTTATATTATAACATTCC at -53 (score 6.4). Genes: znuA3 (amb2308): Zinc ABC transporter, periplasmic-binding protein ZnuA.

Biological process: Zinc homeostasis
Effector: Zinc ion, (Zn2+)
Regulator family: FUR
Regulator locus tag: amb2309
Regulog: Zur - Rhodospirillales
